MNXR197146: reaction in the MetaNetX namespace

Reaction: 2-hydroxy-5-nitropenta-2,4-dienoate + H(+) + acetate = 2-hydroxy-5-nitro-6-oxohepta-2,4-dienoate + H2O
Mass and charge balanced.

The same reaction in each source database:
- MetaCyc RXN-8827: 2-hydroxy-5-nitro-6-oxohepta-2,4-dienoate + H2O => H+ + 2-hydroxy-5-nitropenta-2,4-dienoate + acetate
